Compound: Mezlin
KEGG compound C07221
Also called: Mezlocillin

[Properties]
  Formula: C21H25N5O8S2
  Exact mass: 539.1145
  Mol weight: 539.59

[Comment]
  Same as: D05021

[Cross-references]
  CAS: 51481-65-3
  PubChem: 9430
  ChEBI: 6919
  NIKKAJI: J11.231C
